# glpR regulon

Organism: Pseudomonas aeruginosa PAO1
Source: Abasy Atlas

Activated targets (1):
- agmR (PA1978), response regulator ErbR: strong evidence

Repressed targets (5):
- glpT (PA5235), sn-glycerol-3-phosphate transporter: strong evidence
- glpD (PA3584), glycerol-3-phosphate dehydrogenase: strong evidence
- glpF (PA3581), glycerol uptake facilitator protein: strong evidence
- ihfA (PA2738), integration host factor subunit alpha: strong evidence
- pelA (PA3064), PelA protein: strong evidence

Regulator gene: PA3583, glycerol-3-phosphate regulon repressor
